Organism: Saccharomyces cerevisiae S288C
Source: CYC2008 curated catalogue

Subunits:
GAL3
GAL80

Method: Co-purification
References: PMID 11964151

Complex: GAL3p/GAL80p complex